Organism: Bos taurus
Source: CORUM 5.0

Subunits:
- ACTA2
- CNN1
- IRAG1
- ITPR1
- PLN
- PRKG1
- RHOA

Complex: cGMP kinase signaling complex (IP3RI, IRAG, cGKI-beta, alpha-actin, calponin H1, PLN, RhoA)